Dias2019 - GSM model of S. pneumoniae R6 (BioModels BIOMD0000001090): Methane metabolism
Organism: Streptococcus pneumoniae R6
11 reactions and 21 genes.

reaction | equation | compartment | EC | gene rule | PMID
ATP+Acetate<=>ADP+Acetylphosphate | ATP + Acetate <-> Acetyl phosphate + ADP | cytoplasmic | 2.7.2.1 | ackA [spr1854] | -
CoA+Acetylphosphate<=>Acetyl-CoA+Orthophosphate | CoA + Acetyl phosphate <-> Acetyl-CoA + Orthophosphate | cytoplasmic | 2.3.1.8 | pta [spr1007] | -
ATP+beta-D-Fructose6-phosphate=>ADP+beta-D-Fructose1,6-bisphosphate | beta-D-Fructose 6-phosphate + ATP -> ADP + beta-D-Fructose 1,6-bisphosphate | cytoplasmic | 2.7.1.11 | pfkA [spr0796] or fruB [spr0779] or lacC [spr1074] | -
5,10-Methylenetetrahydrofolate+Glycine+H2O=>Tetrahydrofolate+L-Serine | H2O + 5,10-Methylenetetrahydrofolate + Glycine -> Tetrahydrofolate + L-Serine | cytoplasmic | 2.1.2.1 | glyA [spr0928] | -
2-Phospho-D-glycerate<=>3-Phospho-D-glycerate | 2-Phospho-D-glycerate <-> 3-Phospho-D-glycerate | cytoplasmic | 5.4.2.1 | gpmB [spr0219] or gpmB [spr0887] or gpmA [spr1499] | -
ATP+H2O=>ADP+Orthophosphate | H2O + ATP -> Orthophosphate + ADP | cytoplasmic | 3.6.1.15, 3.6.1.3, 3.6.1.5, 3.6.1.8, 3.6.3.14, 3.6.4.1 | atpC [spr1359] or atpD [spr1360] or trkH [spr0426] or atpB [spr1365] or atpH [spr1363] or atpF [spr1364] or atpE [spr1366] or atpA [spr1362] or atpG [spr1361] | -
5,10-Methylenetetrahydrofolate+NADPH+H+=>5-Methyltetrahydrofolate+NADP+ | H+ + 5,10-Methylenetetrahydrofolate + NADPH -> NADP+ + 5-Methyltetrahydrofolate | cytoplasmic | 1.5.1.20 | metF [spr0515] | -
5,10-Methylenetetrahydrofolate+NADH+H+=>5-Methyltetrahydrofolate+NAD+ | NADH + H+ + 5,10-Methylenetetrahydrofolate -> 5-Methyltetrahydrofolate + NAD+ | cytoplasmic | 1.5.1.20 | metF [spr0515] | -
2-Phospho-D-glycerate<=>Phosphoenolpyruvate+H2O | 2-Phospho-D-glycerate <-> H2O + Phosphoenolpyruvate | cytoplasmic | 4.2.1.11 | eno [spr1036] | -
AMP+Phosphoenolpyruvate+Orthophosphate=>ATP+Pyruvate+H2O | AMP + Phosphoenolpyruvate + Orthophosphate -> H2O + Pyruvate + ATP | cytoplasmic | 2.7.9.2 | spr0704 | -
H2O+Phosphoenolpyruvate+CO2=>Orthophosphate+Oxaloacetate | H2O + Phosphoenolpyruvate + CO2 -> Oxaloacetate + Orthophosphate | cytoplasmic | 4.1.1.31 | ppc [spr0974] | -